# Dracorubin
KEGG compound C09726

Properties
- Formula: C32H24O5
- Exact mass: 488.1624
- Mol weight: 488.53

Classification
- Phytochemical compounds > Flavonoids > Complex flavonoids > Proanthocyanidins

Cross-references
- CAS: 6219-63-2
- PubChem: 11914
- ChEBI: 4714
- KNApSAcK: C00000955
- J-GLOBAL: J92.499G
